MNXR132868: cytokinin dehydrogenase

Reaction: Reduced acceptor + 3-methyl-2-butenal + adenine = 1,4-naphthoquinone + N(6)-dimethylallyladenine + H2O
Not balanced or not checked.
Compounds:
- Reduced acceptor (MNXM1102420; sabiorkM:3063)
- 3-methyl-2-butenal (MNXM1359; chebi:15825), C5H8O, charge 0, SMILES CC(C)=CC=O
- adenine (MNXM168; chebi:16708), C5H5N5, charge 0, SMILES NC1=C2N=CNC2=NC=N1
- 1,4-naphthoquinone (MNXM1363365; chebi:27418), C10H6O2, charge 0, SMILES O=C1C=CC(=O)C2=CC=CC=C12
- N(6)-dimethylallyladenine (MNXM727256; chebi:17660), C10H13N5, charge 0, SMILES CC(C)=CCNC1=C2N=CNC2=NC=N1
- H2O (WATER; mnx:WATER), H2O, charge 0, SMILES [H]O[H]
EC numbers: 1.5.99.12 (cytokinin dehydrogenase)

The same reaction in each source database:
- SABIO-RK 6670: H2O + 1,4-Naphthoquinone + N6-(delta2-Isopentenyl)-adenine = Adenine + Reduced acceptor + 3-Methylbut-2-enal
